Poly I-C
Sparus aurata, Comparative Toxicogenomics Database, MeSH D011070

Poly I-C results in increased expression of mRNA:
- TLR5, TLR9, TNF (PMID 17087994)
